Caption: Biosynthesis and metabolic activation of the estrogens, E1 and E2. The metabolic activation of E1 and E2 leads to 2- and 4-catechol derivatives, which further oxidize to yield the corresponding reactive quinones. The quinones react with DNA to form depurinating DNA adducts. In the deactivation pathway, which operates in parallel, the catechol derivatives are methylated to form methoxy catechol estrogens; in addition, the quinones are reduced by quinone reductase, as well as are conjugated with GSH, and, thus, are rendered harmless. The shift in the apparent balance between these activating and deactivating pathways towards formation of depurinating DNA adducts could lead to the initiation of breast cancer.
Paper: The molecular etiology of breast cancer: Evidence from biomarkers of risk. Nilesh W. Gaikwad, et al. Int J Cancer. ;122(9):1949-1957. PMC4422386, F1
Pathway figure: Biosynthesis and metabolic activation of the estrogens, E1 and E2
